Enzyme class EC 1.11.1.-: Oxidoreductases > Acting on a peroxide as acceptor > Peroxidases

Members:

- EC 1.11.1.1: NADH peroxidase. H2O2 + NADH + H(+) = NAD(+) + 2 H2O
- EC 1.11.1.2: NADPH peroxidase. H2O2 + NADPH + H(+) = NADP(+) + 2 H2O
- EC 1.11.1.3: fatty-acid peroxidase. hexadecanoate + 2 H2O2 + H(+) = pentadecanal + CO2 + 3 H2O
- EC 1.11.1.4: Transferred entry: 1.13.11.11 (tryptophan 2,3-dioxygenase)
- EC 1.11.1.5: cytochrome-c peroxidase. 2 Fe(II)-[cytochrome c] + H2O2 + 2 H(+) = 2 Fe(III)-[cytochrome c] + 2 H2O
- EC 1.11.1.6: catalase. 2 H2O2 = O2 + 2 H2O
- EC 1.11.1.7: peroxidase. 2 a phenolic donor + H2O2 = 2 a phenolic radical donor + 2 H2O
- EC 1.11.1.8: iodide peroxidase. (1) 2 iodide + H2O2 + 2 H(+) = diiodine + 2 H2O. (2) [thyroglobulin]-L-tyrosine + iodide + H2O2 + H(+) = [thyroglobulin]-3-iodo-L-tyrosine + 2 H2O. (3) [thyroglobulin]-3-iodo-L-tyrosine + iodide + H2O2 + H(+) = [thyroglobulin]-3,5-diiodo-L-tyrosine + 2 H2O. (4) 2 [thyroglobulin]-3,5-diiodo-L-tyrosine + H2O2 = [thyroglobulin]-L-thyroxine + [thyroglobulin]-dehydroalanine + 2 H2O. (5) [thyroglobulin]-3-iodo-L-tyrosine + [thyroglobulin]-3,5-diiodo-L-tyrosine + H2O2 = [thyroglobulin]-3,3',5-triiodo-L-thyronine + [thyroglobulin]-dehydroalanine + 2 H2O
- EC 1.11.1.9: glutathione peroxidase. 2 glutathione + H2O2 = glutathione disulfide + 2 H2O
- EC 1.11.1.10: chloride peroxidase. RH + Cl(-) + H2O2 = RCl + 2 H2O
- EC 1.11.1.11: L-ascorbate peroxidase. L-ascorbate + H2O2 = L-dehydroascorbate + 2 H2O
- EC 1.11.1.12: phospholipid-hydroperoxide glutathione peroxidase. a hydroperoxy polyunsaturated fatty acid + 2 glutathione = a hydroxy polyunsaturated fatty acid + glutathione disulfide + H2O
- EC 1.11.1.13: manganese peroxidase. 2 Mn(2+) + H2O2 + 2 H(+) = 2 Mn(3+) + 2 H2O
- EC 1.11.1.14: lignin peroxidase. (1) 1-(3,4-dimethoxyphenyl)-2-(2-methoxyphenoxy)propane-1,3-diol + H2O2 = 3,4-dimethoxybenzaldehyde + guaiacol + glycolaldehyde + H2O. (2) 2 (3,4-dimethoxyphenyl)methanol + H2O2 = 2 (3,4-dimethoxyphenyl)methanol radical + 2 H2O
- EC 1.11.1.15: Transferred entry: 1.11.1.24 (thioredoxin-dependent peroxiredoxin), 1.11.1.25 (glutaredoxin-dependent peroxiredoxin), 1.11.1.26 (NADH-dependent peroxiredoxin), 1.11.1.27 (glutathione-dependent peroxiredoxin), 1.11.1.28 (lipoyl-dependent peroxiredoxin) and 1.11.1.29 (mycoredoxin-dependent peroxiredoxin)
- EC 1.11.1.16: versatile peroxidase. (1) 1-(4-hydroxy-3-methoxyphenyl)-2-(2-methoxyphenoxy)propane-1,3-diol + H2O2 = guaiacol + vanillin + glycolaldehyde + H2O. (2) 2 Mn(2+) + H2O2 + 2 H(+) = 2 Mn(3+) + 2 H2O
- EC 1.11.1.17: glutathione amide-dependent peroxidase. 2 glutathione amide + H2O2 = glutathione amide disulfide + 2 H2O
- EC 1.11.1.18: bromide peroxidase. RH + Br(-) + H2O2 = RBr + 2 H2O
- EC 1.11.1.19: dye decolorizing peroxidase. Reactive Blue 5 + 2 H2O2 = 2,2'-disulfonyl azobenzene + 3-[(4-amino-6-chloro-1,3,5-triazin-2-yl)amino]benzenesulfonate + phthalate + 2 H2O + 2 H(+)
- EC 1.11.1.20: prostamide/prostaglandin F2alpha synthase. prostaglandin H2 + [thioredoxin]-dithiol = prostaglandin F2alpha + [thioredoxin]-disulfide
- EC 1.11.1.21: catalase peroxidase. (1) H2O2 + AH2 = A + 2 H2O. (2) 2 H2O2 = O2 + 2 H2O
- EC 1.11.1.22: hydroperoxy fatty acid reductase. a hydroperoxy polyunsaturated fatty acid + NADPH + H(+) = a hydroxy polyunsaturated fatty acid + NADP(+) + H2O
- EC 1.11.1.23: (S)-2-hydroxypropylphosphonic acid epoxidase. (S)-2-hydroxypropylphosphonate + H2O2 = (1R,2S)-epoxypropylphosphonate + 2 H2O
- EC 1.11.1.24: thioredoxin-dependent peroxiredoxin. a hydroperoxide + [thioredoxin]-dithiol = an alcohol + [thioredoxin]-disulfide + H2O
- EC 1.11.1.25: glutaredoxin-dependent peroxiredoxin. [glutaredoxin]-dithiol + a hydroperoxide = [glutaredoxin]-disulfide + an alcohol + H2O
- EC 1.11.1.26: NADH-dependent peroxiredoxin. a hydroperoxide + NADH + H(+) = an alcohol + NAD(+) + H2O
- EC 1.11.1.27: glutathione-dependent peroxiredoxin. a hydroperoxide + 2 glutathione = an alcohol + glutathione disulfide + H2O
- EC 1.11.1.28: lipoyl-dependent peroxiredoxin. N(6)-[(R)-dihydrolipoyl]-L-lysyl-[lipoyl-carrier protein] + a hydroperoxide = N(6)-[(R)-lipoyl]-L-lysyl-[lipoyl-carrier protein] + an alcohol + H2O
- EC 1.11.1.29: mycoredoxin-dependent peroxiredoxin. [mycoredoxin]-L-dithiol + a hydroperoxide = [mycoredoxin]-L-disulfide + an alcohol + H2O
